Organism: Bacillus subtilis (strain 168)

Sub-pathway: putrescine from agmatine
Step 1 of 1: Agmatinase, gene speB (BSU37490), UniProt P70999, EC 3.5.3.11
  agmatine + H2O = urea + putrescine [RHEA:13929]
  Cofactors: Mn(2+)

Pathway: putrescine biosynthesis via agmatine pathway (amine and polyamine biosynthesis) in Bacillus subtilis (strain 168).
